pyrogallol-phloroglucinol isomerase
EC 5.4.4.9
Also called: pyrogallol hydroxytransferase; 1,2,3,5-tetrahydroxybenzene hydroxyltransferase; 1,2,3,5-tetrahydroxybenzene:pyrogallol transhydroxylase; 1,2,3,5-tetrahydroxybenzene-pyrogallol hydroxyltransferase (transhydroxylase); pyrogallol hydroxyltransferase; 1,2,3,5-tetrahydroxybenzene:1,2,3-trihydroxybenzene hydroxyltransferase

Reactions in KEGG
  1,2,3-Trihydroxybenzene <=> Phloroglucinol (R04297)

Orthologs
  pyrogallol-phloroglucinol isomerase small subunit (bthL, K28789)
  pyrogallol-phloroglucinol isomerase large subunit (athL, K00539)
